Curated chemical-gene interactions, Comparative Toxicogenomics Database
Organism: Homo sapiens

The compound results in decreased activity of protein:
- ABCC4, SLCO1B1, SLCO1B3, UGT1A3 (PMID 39023798)
- ACHE (PMID 14535624)
- BCHE (PMID 16036213)

The compound affects the expression of mRNA:
- EGR1, F3, ICAM1, IL6, OLR1, TNF (PMID 32174113)

The compound affects the expression of protein:
- EGR1, F3, ICAM1, OLR1 (PMID 32174113)
- PTGS1 (PMID 29777723)

The compound results in increased activity of protein:
- CASP3, CASP8, CASP9 (PMID 20522977)

The compound affects the secretion of protein:
- IL6, TNF (PMID 32174113)

The compound results in decreased expression of mRNA:
- PTGS1, PTGS2 (PMID 29777723)

The compound binds to protein:
- ACHE (PMID 31176713)

The compound results in decreased expression of protein:
- PTGS2 (PMID 29777723)

Interactions in context:
- ALB protein affects the reaction [the compound results in decreased activity of ACHE protein] (PMID 26902639)
- the compound binds to and results in decreased activity of ACHE protein (PMID 27238725)
- the compound inhibits the reaction [asoxime chloride inhibits the reaction [Sarin results in decreased activity of ACHE protein]] (PMID 25522658)
- the compound inhibits the reaction [Obidoxime Chloride metabolite results in decreased activity of ACHE protein] (PMID 25522658)
- the compound promotes the reaction [Obidoxime Chloride inhibits the reaction [Sarin results in decreased activity of ACHE protein]] (PMID 25522658)
- EGR1 protein affects the reaction [the compound affects the expression of ICAM1 protein] (PMID 32174113)
- [Rivastigmine co-treated with the compound] results in decreased expression of PTGS1 mRNA (PMID 29777723)
- [Rivastigmine co-treated with the compound] results in decreased expression of PTGS1 protein (PMID 29777723)
- [Sodium Fluoride co-treated with the compound] results in increased expression of PTGS1 mRNA (PMID 29777723)
- [Sodium Fluoride co-treated with the compound] results in increased expression of PTGS1 protein (PMID 29777723)
- [Sodium Fluoride co-treated with Rivastigmine co-treated with the compound] results in increased expression of PTGS1 mRNA (PMID 29777723)
- [Sodium Fluoride co-treated with Rivastigmine co-treated with the compound] results in increased expression of PTGS1 protein (PMID 29777723)
- [the compound co-treated with Rivastigmine] results in decreased expression of PTGS2 protein (PMID 29777723)
- [Rivastigmine co-treated with the compound] results in decreased expression of PTGS2 mRNA (PMID 29777723)
- the compound inhibits the reaction [SLC22A2 protein results in increased uptake of 4-(4-dimethylaminostyryl)-1-methylpyridinium] (PMID 21599003)

Effects on cell and tissue processes:
- the compound results in increased apoptotic DNA fragmentation, in HL-60 Cells (PMID 20522977)
- the compound results in increased apoptotic DNA fragmentation, in U937 Cells (PMID 20522977)
- the compound results in increased apoptotic process, in HL-60 Cells (PMID 20522977)
- the compound results in increased apoptotic process, in U937 Cells (PMID 20522977)
- the compound affects cellular metabolic process, in Aorta, Endothelial Cells (PMID 32174113)
- the compound affects heterotypic cell-cell adhesion, in Aorta, Endothelial Cells (PMID 32174113)
- EGR1 protein affects the reaction [the compound affects heterotypic cell-cell adhesion], in Aorta, Endothelial Cells (PMID 32174113)
- [Benzoates analog results in increased susceptibility to the compound] which results in increased negative regulation of cell population proliferation, in Myeloid Cells, Cell Line, Tumor (PMID 29472718)
- the compound results in decreased prostaglandin biosynthetic process, in THP-1 Cells, Macrophages (PMID 29777723)
- [Rivastigmine co-treated with the compound] results in decreased prostaglandin biosynthetic process, in THP-1 Cells, Macrophages (PMID 29777723)
- the compound affects regulation of heart rate, in Heart (PMID 12688400)
- the compound results in decreased regulation of mitochondrial membrane potential, in HL-60 Cells (PMID 20522977)
- the compound results in decreased regulation of mitochondrial membrane potential, in U937 Cells (PMID 20522977)

Compound: Donepezil (MeSH D000077265)
